Regulation of gene expression in early pancreatic precursor cells

Organism: Homo sapiens
Source: Reactome R-HSA-210747; GO: endocrine pancreas development (GO:0031018)

The properties of transcriptional networks early in the differentiation of human pancreatic cells are inferred from the properties of well-studied networks in mouse models. In mice, the first visible sign of pancreatic development is the appearance of pancreatic buds at about embryonic day 9. The cells in these buds are already committed to differentiate into specialized cells of the exocrine and endocrine pancreas. Expression of transcription factors including Hnf1b, Hnf6, and Pdx1, as well as responsiveness to Fgf10 (fibroblast growth factor 10), up-regulates the expression of factors including Ptf1, Onecut3, Lrh1, and Nkx6.1 (Servitja and Ferrer 2004; Chakrabarti and Mirmira 2003).
PMID: 15298336, 12591178

Parent pathway: Regulation of beta-cell development

Steps, following the curated links (steps without a link are placed after those that make their inputs):

1. HNF1B-dependent synthesis of HNF6 protein
ONECUT1 gene → ONECUT1
Location: nucleoplasm
Activators (+): HNF1B
The HNF6 gene is transcribed, its mRNA is translated, and the protein product is transported to the nucleus. HNF6 transcription requires the activity of the HNF1B transcription factor. These events and interactions have not been studied directly in humans, but are inferred from corresponding ones worked out in the mouse.
Leads to: step 5, step 2
Leads on, in another pathway, to: HNF6-dependent synthesis of HNF1B protein (in Regulation of gene expression in late stage (branching morphogenesis) pancreatic bud precursor cells); HNF6-dependent synthesis of ONECUT3 protein during morphogenesis (in Regulation of gene expression in late stage (branching morphogenesis) pancreatic bud precursor cells); HNF6-dependent synthesis of NEUROG3 protein during morphogenesis (in Regulation of gene expression in late stage (branching morphogenesis) pancreatic bud precursor cells)

2. HNF6- and FGF10-dependent synthesis of PDX1 protein
PDX1 gene → PDX1
Location: nucleoplasm
Activators (+): FGF10 [extracellular region] | ONECUT1
The PDX1 gene is transcribed, its mRNA is translated, and the protein product is transported to the nucleus. PDX1 transcription requires the activities of the HNF6 transcription factor and FGF10. These events and interactions have not been studied directly in humans, but are inferred from corresponding ones worked out in the mouse.
Leads to: step 3, step 4

3. PDX1-dependent synthesis of NKX6-1 protein
NKX6-1 gene → NKX6-1
Location: nucleoplasm
Activators (+): PDX1
The NKX6-1 gene is transcribed, its mRNA is translated, and the protein product is transported to the nucleus. NKX6-1 transcription requires the activity of the PDX1 transcription factor. These events and interactions have not been studied directly in humans, but are inferred from corresponding ones worked out in the mouse.

4. PDX1-dependent synthesis of NR5A2 protein
NR5A2 gene → NR5A2-1
Location: nucleoplasm
Activators (+): PDX1
The NR5A2 gene is transcribed, its mRNA is translated, and the protein product is transported to the nucleus. NR5A2 transcription requires the activity of the PDX1 transcription factor. These events and interactions have not been studied in vivo in humans, but are inferred from corresponding ones worked out in the mouse and from in vitro studies of PDX1 protein binding to the Nr5A2 gene (Annicotte et al. 2003).
PMID: 12972592

5. HNF6-dependent synthesis of ONECUT3 protein during early pancreas specification
ONECUT3 gene → ONECUT3
Location: nucleoplasm
Activators (+): ONECUT1
The ONECUT3 gene is transcribed, its mRNA is translated, and the protein product is transported to the nucleus. ONECUT3 transcription requires the activity of the HNF6 transcription factor. These events and interactions have not been studied directly in humans, but are inferred from corresponding ones worked out in the mouse.

6. HNF1B- and FGF10-dependent synthesis of PTF1A protein
PTF1A gene → PTF1A
Location: nucleoplasm
Activators (+): FGF10 [extracellular region] | HNF1B
The PTF1A gene is transcribed, its mRNA is translated, and the protein product is transported to the nucleus. PTF1A transcription requires the activity of the HNF1B transcription factor and FGF10. These events and interactions have not been studied directly in humans, but are inferred from corresponding ones worked out in the mouse.

Genes (8): FGF10, HNF1B, NKX6-1, NR5A2, ONECUT1, ONECUT3, PDX1, PTF1A